MNXR131242: protein-S-isoprenylcysteine O-methyltransferase

Reaction: S-adenosyl-L-homocysteine (MNXM1102167) + N-Acetyl-S-trans,trans-farnesyl-D-cysteine methyl ester (MNXM168492) = (S)-S-adenosyl-L-methionine (MNXM1363766) + N-Acetyl-S-trans,trans-farnesyl-D-cysteine (MNXM168491)
Not balanced or not checked.
EC numbers: 2.1.1.100 (protein-S-isoprenylcysteine O-methyltransferase)

The same reaction in each source database:
- SABIO-RK 12338: S-Adenosyl-L-methionine + N-Acetyl-S-trans,trans-farnesyl-D-cysteine = S-Adenosyl-L-homocysteine + N-Acetyl-S-trans,trans-farnesyl-D-cysteine methyl ester
